PCDHA5: pathway-derived functional interactions
Reactome functional interaction network. Organism: Homo sapiens.

- PCDHA5 is acted on by [catalysis, same complex, shared input] CTNNB1.
- PCDHA5 is functionally linked, without direction, to [same complex, shared input] ACTA1, ACTA2, ACTB, ACTBL2, ACTC1, ACTG1, ACTG2, CTNNA2.
- PCDHA5 is functionally linked, without direction, to [same complex] CTNNA1, CTNNA3, CTNNAL1.
- PCDHA5 is functionally linked, without direction, to [shared input] CDH1, CDH10, CDH11, CDH12, CDH13, CDH15, CDH16, CDH17, CDH18, CDH19, CDH20, CDH22, CDH23, CDH24, CDH3, CDH4, CDH5, CDH6, CDH7, CDH8, CDH9, CDHR1, CDHR2, CELSR1, CELSR2, CELSR3, DCHS1, FAT1, FAT2, PCDH1, PCDH10, PCDH11X, PCDH11Y, PCDH12, PCDH15, PCDH20, PCDH7, PCDH8, PCDH9, PCDHA1, PCDHA10, PCDHA11, PCDHA12, PCDHA13, PCDHA2, PCDHA3, PCDHA4, PCDHA6, PCDHA7, PCDHA8, PCDHA9, PCDHAC1, PCDHAC2, PCDHB1, PCDHB10, PCDHB11, PCDHB12, PCDHB13, PCDHB14, PCDHB15, PCDHB16, PCDHB2, PCDHB3, PCDHB4, PCDHB5, PCDHB6, PCDHB7, PCDHB8, PCDHGA1, PCDHGA10, PCDHGA11, PCDHGA12, PCDHGA2, PCDHGA3, PCDHGA5, PCDHGA6, PCDHGA7, PCDHGA8, PCDHGB1, PCDHGB2, PCDHGB4, PCDHGB6, PCDHGB7, PCDHGC3, PCDHGC4, PCDHGC5.